EC 1.20.4.4: arsenate reductase (thioredoxin) (BRENDA) (part 2 of 2)
Reaction: arsenate + thioredoxin = arsenite + thioredoxin disulfide + H2O

Protein in Microbacterium sp.: arsC (B7FAZ6), arsC (B7FB01) [Yu 2010]
Function in Microbacterium sp.: malfunction (ArsC3 together with ArsC1 is able to rescue the arsenate sensitivity phenotype of Escherichia coli mutant AW3110) [Yu 2010]; malfunction (ArsC3 together with ArsC1 is able to rescue the arsenate sensitivity phenotype of Escherichia coli mutant AW3110. ArsC1 is the major contributor of arsenate resistance in Escherichia coli) [Yu 2010]; physiological function (ArsC1 functions as an arsenate reductase required for As(V) detoxification) [Yu 2010]; physiological function (ArsC1 is part of a gene cluster consisting of pair of genes (arsTX) encoding a thioredoxin system that are cotranscribed with an unusual arsRC2 fusion gene, ACR3, and arsC1 in an operon divergent from arsC3. The whole arsenic resistance system gene cluster is required to fully complement an Escherichia coli ars mutant AW3110 (strain lacking the arsenic resistance system operon)) [Yu 2010]; physiological function (ArsC3 functions as arsenate reductase required for As(V) detoxification) [Yu 2010]; physiological function (ArsC3 is part of a gene cluster consisting of pair of genes (arsTX) encoding a thioredoxin system that are cotranscribed with an unusual arsRC2 fusion gene, ACR3, and arsC1 in an operon divergent from arsC3. The whole arsenic resistance system gene cluster is required to fully complement an Escherichia coli ars mutant AW3110 (strain lacking the arsenic resistance system operon)) [Yu 2010]
Expression in Microbacterium sp.: up-regulated (arsenate up-regulates expression) [Yu 2010]
Names used in Microbacterium sp.: ArsC1 (ArsC1 is related to thioredoxin-dependent arsenate reductases) [Yu 2010]; ArsC3 (ArsC3 is related to thioredoxin-dependent arsenate reductases but ArsC3 lacks the two distal catalytic cysteine residues of this class of enzymes) [Yu 2010]; arsenate reductase [Yu 2010]

Protein in Thermus thermophilus HB27 / ATCC BAA-163 / DSM 7039: TT_C1502 (Q72HI5) [Del Giudice 2013]
Substrates and products in Thermus thermophilus HB27 / ATCC BAA-163 / DSM 7039: arsenate + thioredoxin -> arsenite + thioredoxin disulfide + H2O [Del Giudice 2013]; enzyme additionally exhibits weak phosphatase activity [Del Giudice 2013]

Protein in Corynebacterium glutamicum DSM 20300: arsC1 (P0DKS5) (enzyme additionally shows low phosphates activity) [Villadangos 2011]
Substrates and products in Corynebacterium glutamicum DSM 20300: arsenate + thioredoxin -> arsenite + thioredoxin disulfide + H2O [Villadangos 2011]

Protein in Oleidesulfovibrio alaskensis G20: studied in [Nunes 2014]
Substrates and products in Oleidesulfovibrio alaskensis G20: arsenate + thioredoxin -> arsenite + thioredoxin disulfide + H2O [Nunes 2014]

References:
[Yu 2010] Yu, C.; Xia, B.; Jin, C. (1)H, (13)C and (15)N resonance assignments of the arsenate reductase from Synechocystis sp. strain PCC 6803 (2010), Biomol. NMR Assign., 5, 85-87.
[Villadangos 2011] Villadangos, A.F.; Van Belle, K.; Wahni, K.; Dufe, V.T.; Freitas, S.; Nur, H.; De Galan, S.; Gil, J.A.; Collet, J.F.; Mateos, L.M.; Messens, J. Corynebacterium glutamicum survives arsenic stress with arsenate reductases coupled to two distinct redox mechanisms (2011), Mol. Microbiol., 82, 998-1014.
[Del Giudice 2013] Del Giudice, I.; Limauro, D.; Pedone, E.; Bartolucci, S.; Fiorentino, G. A novel arsenate reductase from the bacterium Thermus thermophilus HB27: its role in arsenic detoxification (2013), Biochim. Biophys. Acta, 1834, 2071-2079.
[Nunes 2014] Nunes, C.; Bras, J.; Najmudin, S.; Moura, J.; Moura, I.; Carepo, M. ArsC3 from Desulfovibrio alaskensis G20, a cation and sulfate-independent highly efficient arsenate reductase (2014), J. Biol. Inorg. Chem., 19, 1277-1285.